One subsystem of Recon3D flux-consistent model, a genome-scale metabolic model of Homo sapiens, version 3.01: 15 reactions and 9 genes.

- Adenosine + GTP => H+ + AMP + GDP in the cytosol. Adenosine Kinase, no gene assigned. PMID 16816105, 17403938.
- Adenosine + Deoxyguanosine-5'-Triphosphate => H+ + AMP + Deoxyguanosine-5'-Diphosphate in the cytosol. Adenosine Kinase, no gene assigned. PMID 16816105, 17403938.
- ATP + Inosine => H+ + ADP + Inosine-5'-Monophosphate in the cytosol. Insosine Kinase (EC 2.7.1.73), no gene assigned.
- H2O + Inosine-5'-Monophosphate <=> 5-Formamido-1-(5-Phospho-D-Ribosyl)Imidazole-4-Carboxamide in the cytosol. IMP Cyclohydrolase (EC 3.5.4.10), encoded by ATIC. PMID 11948179, 14966129, 9378707.
- 10-Formyltetrahydrofolate + 5-Amino-1-(5-Phospho-D-Ribosyl)Imidazole-4-Carboxamide <=> 5,6,7,8-Tetrahydrofolate + 5-Formamido-1-(5-Phospho-D-Ribosyl)Imidazole-4-Carboxamide in the cytosol. Phosphoribosylaminoimidazolecarboxamide Formyltransferase (EC 2.1.2.3), encoded by ATIC. PMID 11948179, 14966129, 9378707.
- 10-Formyltetrahydrofolate + N1-(5-Phospho-D-Ribosyl)Glycinamide <=> H+ + 5,6,7,8-Tetrahydrofolate + N2-Formyl-N1-(5-Phospho-D-Ribosyl)Glycinamide in the cytosol. Phosphoribosylglycinamide Formyltransferase (EC 2.1.2.2), encoded by GART or GART. PMID 12450384, 2183217, 9328467, 9473452.
- H2O + ATP + L-Glutamine + N2-Formyl-N1-(5-Phospho-D-Ribosyl)Glycinamide => H+ + ADP + Orthophosphate + L-Glutamate + 2-(Formamido)-N1-(5-Phospho-D-Ribosyl)Acetamidine in the cytosol. Phosphoribosylformylglycinamidine Synthase (EC 6.3.5.3), encoded by PFAS.
- ATP + 2-(Formamido)-N1-(5-Phospho-D-Ribosyl)Acetamidine => 2 H+ + ADP + Orthophosphate + 5-Amino-1-(5-Phospho-D-Ribosyl)Imidazole in the cytosol. 2- (Formamido)-N1- (5-Phosphoribosyl)Acetamidine Cyclo-Ligase (ADP-Forming) (EC 6.3.3.1), encoded by GART. PMID 4084560.
- CO2 + 5-Amino-1-(5-Phospho-D-Ribosyl)Imidazole <=> H+ + 5-Amino-1-(5-Phospho-D-Ribosyl)Imidazole-4-Carboxylate in the cytosol. Phosphoribosylaminoimidazole Carboxylase (EC 4.1.1.21), encoded by PAICS.
- ATP + L-Aspartate + 5-Amino-1-(5-Phospho-D-Ribosyl)Imidazole-4-Carboxylate => H+ + ADP + Orthophosphate + (S)-2-[5-Amino-1-(5-Phospho-D-Ribosyl)Imidazole-4-Carboxamido]Succinate in the cytosol. Phosphoribosylaminoimidazolesuccinocarboxamide Synthase (EC 1.3.99.3), encoded by PAICS.
- (S)-2-[5-Amino-1-(5-Phospho-D-Ribosyl)Imidazole-4-Carboxamido]Succinate => Fumarate + 5-Amino-1-(5-Phospho-D-Ribosyl)Imidazole-4-Carboxamide in the cytosol. Adenylosuccinate Lyase (EC 4.3.2.2), encoded by ADSL or ADSL. PMID 1302001, 2004782.
- H2O + L-Glutamine + 5-Phospho-Alpha-D-Ribose 1-Diphosphate => L-Glutamate + Diphosphate + 5-Phospho-Beta-D-Ribosylamine in the cytosol. Glutamine Phosphoribosyldiphosphate Amidotransferase (EC 2.4.2.14), encoded by PPAT. PMID 8106516, 8380692, 9108165.
- ATP + Glycine + 5-Phospho-Beta-D-Ribosylamine => H+ + ADP + Orthophosphate + N1-(5-Phospho-D-Ribosyl)Glycinamide in the cytosol. Phosphoribosylglycinamide Synthase (EC 6.3.4.13), encoded by GART or GART.
- Xanthine + 5-Phospho-Alpha-D-Ribose 1-Diphosphate => Diphosphate + Xanthylic Acid in the cytosol. Xanthine Phosphoribosyltransferase (EC 2.4.2.22), no gene assigned.
- GTP + Uridine => H+ + GDP + Uridine-5'-Monophosphate in the cytosol. Uridine Kinase (EC 2.7.1.48), encoded by UCK1 or UCK2 or UCKL1.

Subsystem: Purine synthesis